ALDH3A1: pathway-derived functional interactions
Reactome functional interaction network. Organism: Homo sapiens.

ALDH3A1 is acted on by [activation] AHR.
ALDH3A1 is acted on by [expression control] SP1.
ALDH3A1 is functionally linked, without direction, to [activation, inhibition] ARNT, ARNT2.
ALDH3A1 is inhibited by (-) [inhibition] AHRR.